MNXR120530: reaction in the MetaNetX namespace

Reaction: NADH (MNXM10) + H(+) (MNXM1) + 3,5-xylenol (MNXM36125) + O2 (MNXM735438) = 3-(hydroxymethyl)-5-methylphenol (MNXM164204) + NAD(+) (MNXM8) + H2O (WATER)
Mass and charge balanced.
Compounds:
- NADH (MNXM10; chebi:57945), C21H27N7O14P2, charge -2, SMILES NC(=O)C1=CN([C@@H]2O[C@H](COP(=O)([O-])OP(=O)([O-])OC[C@H]3O[C@@H](N4C=NC5=C4N=CN=C5N)[C@H](O)[C@@H]3O)[C@@H](O)[C@H]2O)C=CC1
- H(+) (MNXM1; mnx:PROTON), H, charge 1, SMILES [H+]
- 3,5-xylenol (MNXM36125; chebi:38572), C8H10O, charge 0, SMILES CC1=CC(C)=CC(O)=C1
- O2 (MNXM735438; chebi:15379), O2, charge 0, SMILES O=O
- 3-(hydroxymethyl)-5-methylphenol (MNXM164204; metacycM:CPD-18277), C8H10O2, charge 0, SMILES CC1=CC(O)=CC(CO)=C1
- NAD(+) (MNXM8; chebi:57540), C21H26N7O14P2, charge -1, SMILES NC(=O)C1=CC=C[N+]([C@@H]2O[C@H](COP(=O)([O-])OP(=O)([O-])OC[C@H]3O[C@@H](N4C=NC5=C4N=CN=C5N)[C@H](O)[C@@H]3O)[C@@H](O)[C@H]2O)=C1
- H2O (WATER; mnx:WATER), H2O, charge 0, SMILES [H]O[H]
EC numbers: 1.14.13.M67

The same reaction in each source database:
- MetaCyc RXN-16952: 3,5-xylenol + dioxygen + NADH + H+ => 3-(hydroxymethyl)-5-methylphenol + NAD+ + H2O
- ModelSEED rxn43072: NADH + O2 + H+ + 3,5-dimethylphenol = H2O + NAD + 3-(hydroxymethyl)-5-methylphenol
